Relations of Homo sapiens KDM4E in Comparative Toxicogenomics Database, through Pathway Commons
This database curates links between chemicals and genes. Its gene-to-gene pairs are inferred by rule, often only because both genes are linked to the same chemical, so the cited papers may not show a direct effect.

KDM4E is affected by aflatoxin B1 [PMID 27153756].
KDM4E is in a complex with ATF3; BCL2L11; DDIT3.